TPEP (cpd11646) in ModelSEED biochemistry

formula C6H7N3O4R3, charge -1, mass 188.0

Synonyms: Tripeptide

KEGG C00316

Formed in:
- H2O [inside] + ATP [inside] + TPEP [outside] => ADP [inside] + Phosphate [inside] + H+ [inside] + TPEP [inside] (rxn11228)
- H+ [outside] + TPEP [outside] <=> H+ [inside] + TPEP [inside] (rxn11230)